LY 117018
Mus musculus, Comparative Toxicogenomics Database, MeSH C025430

LY 117018 results in increased phosphorylation of protein:
- Mapk1, Mapk3 (PMID 17174166)

Interactions in context:
- U 0126 inhibits the reaction [LY 117018 results in increased phosphorylation of MAPK1 protein] (PMID 17174166)
- U 0126 inhibits the reaction [LY 117018 results in increased phosphorylation of MAPK3 protein] (PMID 17174166)
